Pathway figure: Quantitative comparison of the intracellular metabolites of both cell types related to glycolysis pathway and TCA cycle (mean values from three biological replicates): EC (columns in gray) and NEC (columns in black)
Paper: Comparative metabolomics and glycolysis enzyme profiling of embryogenic and nonembryogenic grape cells. Jonathan Parrilla, et al. FEBS Open Bio. 2018 May;8(5):784-798. PMC5929931, F4

Caption: Quantitative comparison of the intracellular metabolites of both cell types related to glycolysis pathway and TCA cycle (mean values from three biological replicates): EC (columns in gray) and NEC (columns in black). Starch content was enzymatically determined. *Total proteins (mg·g−1 dry weight) were measured at day 8.
